Reaction: Chondroitin sulfate B / dermatan sulfate (IdoA2S-GalNAc4S) proteoglycan (MNXM7170) [side 1] = Chondroitin sulfate B / dermatan sulfate (IdoA2S-GalNAc4S) proteoglycan (MNXM7170) [side 2]
Mass and charge balanced. Transport between compartments.
Compounds:
- Chondroitin sulfate B / dermatan sulfate (IdoA2S-GalNAc4S) proteoglycan (MNXM7170; biggM:cspg_b)

The same reaction in each source database:
- BiGG: Chondroitin sulfate B / dermatan sulfate (IdoA2S-GalNAc4S) proteoglycan [extracellular] = Chondroitin sulfate B / dermatan sulfate (IdoA2S-GalNAc4S) proteoglycan [Golgi]
- BiGG: Chondroitin sulfate B / dermatan sulfate (IdoA2S-GalNAc4S) proteoglycan [lysosome] = Chondroitin sulfate B / dermatan sulfate (IdoA2S-GalNAc4S) proteoglycan [extracellular]
- BiGG: Chondroitin sulfate B / dermatan sulfate (IdoA2S-GalNAc4S) proteoglycan [model boundary] = Chondroitin sulfate B / dermatan sulfate (IdoA2S-GalNAc4S) proteoglycan [extracellular]

Names: Chondroitin sulfate B transport, golgi to extracellular; Chondroitin sulfate B transport, extracellular to lysosome; Chondroitin sulfate B / dermatan sulfate (IdoA2S-GalNAc4S) proteoglycan exchange

Source identifiers: BiGG CSPG_Bt, BiGG CSPG_Btly, BiGG EX_cspg_b_e
MetaNetX MNXR96931
